Complement cascade (SBML model, repository nick0413/Sociofisica) (part 4 of 6)

Organism: Homo sapiens
Publication: PMID 11213801, PMID 15476920, PMID 14698228, PMID 11044372, PMID 3052276
Annotated as: Reactome R-HSA-166658, GO:0006956

In the complement cascade, a panel of soluble molecules rapidly and effectively senses a danger or damage and triggers reactions to provide a response that discriminates among foreign intruders, cellular debris, healthy and altered host cells (Ricklin D et al. 2010). Complement proteins circulate in the blood stream in functionally inactive states. When triggered the complement cascade generates enzymatically active molecules (such as C3/C5 convertases) and biological effectors: opsonins (C3b, C3d and C4b), anaphylatoxins (C3a and C5a), and C5b, which initiates assembly of the lytic membrane attack complex (MAC). Three branches lead to complement activation: the classical, lectin and alternative pathways (Kang YH et al. 2009; Ricklin D et al. 2010). The classical pathway is initiated by C1 complex binding to immune complexes, pentraxins or other targets such as apoptotic cells leading to cleavage of C4 and C2 components and formation of the classical C3 convertase, C4bC2a. The lectin pathway is activated by binding of mannan-binding lectin (MBL) to repetitive carbohydrate residues, or by binding of ficolins to carbohydrate or acetylated groups on target surfaces. MBL and ficolins interact with MBL-associated serine proteases (MASP) leading to cleavage of C4 and C2 and formation of the classical C3 convertase, C4bC2a. The alternative pathway is spontaneously activated by the hydrolysis of the internal thioester group of C3 to give C3(H2O). Alternative pathway activation involves interaction of C3(H2O) and/or previously generated C3b with factor B, which is cleaved by factor D to generate the alternative C3 convertases C3(H2O)Bb and/or C3bBb. All three pathways merge at the proteolytic cleavage of component C3 by C3 convertases to form opsonin C3b and anaphylatoxin C3a. C3b covalently binds to glycoproteins scattered across the target cell surface. This is followed by an amplification reaction that generates additional C3 convertases and deposits more C3b at the local site. C3b can also bind to C3 convertases switching them to C5 convertases, which mediate C5 cleavage leading to MAC formation. Thus, the activation of the complement system leads to several important outcomes: opsonization of target cells to enhance phagocytosis, lysis of target cells via membrane attack complex (MAC) assembly on the cell surface, production of anaphylatoxins C3a/C5a involved in the host inflammatory response, C5a-mediated leukocyte chemotaxis, and clearance of antibody-antigen complexes. The complement system is able to distinguish between pathological and physiological challenges, i.e. the outcomes of complement activation are predetermined by the trigger and are tightly tuned by a combination of initiation events with several regulatory mechanisms. These regulatory mechanisms use soluble (e.g., C4BP, CFI and CFH) and membrane-bound regulators (e.g., CR1, CD46(MCP), CD55(DAF) and CD59) and are coordinated by complement receptors such as CR1, CR2, etc. In response to microbial infection complement activation results in flagging microorganisms with opsonins for facilitated phagocytosis, formation of MAC on cells such as Gram-negative bacteria leading to cell lysis, and release of C3a and C5a to stimulate downstream immune responses and to attract leukocytes. Most pathogens can be eliminated by these complement-mediated host responses, though some pathogenic microorganisms have developed ways of avoiding complement recognition or blocking host complement attack resulting in greater virulence (Lambris JD et al. 2008; Serruto D et al. 2010). All three complement pathways (classical, lectin and alternative) have been implicated in clearance of dying cells (Mevorach D et al. 1998; Ogden CA et al. 2001; Gullstrand B et al.2009; Kemper C et al. 2008). Altered surfaces of apoptotic cells are recognized by complement proteins leading to opsonization and subsequent phagocytosis. In contrast to pathogens, apoptotic cells are believed to induce only a limited complement activation by allowing opsonization of altered surfaces but restricting the terminal pathway of MAC formation (Gershov D et al. 2000; Braunschweig A and Jozsi M 2011). Thus, opsonization facilitates clearance of dying cells and cell debris without triggering danger signals and further inflammatory responses (Fraser DA et al. 2007, 2009; Benoit ME et al. 2012). C1q-mediated complement activation by apoptotic cells has been shown in a variety of human cells: keratinocytes, human umbilical vein endothelial cells (HUVEC), Jurkat T lymphoblastoid cells, lung adenocarcinoma cells (Korb LC and Ahearn JM 1997; Mold C and Morris CA 2001; Navratil JS et al. 2001; Nauta AJ et al. 2004). In addition to C1q the opsonization of apoptotic Jurkat T cells with MBL also facilitated clearance of these cells by both dendritic cells (DC) and macrophages (Nauta AJ et al. 2004). Also C3b, iC3b and C4b deposition on apoptotic cells as a consequence of activation of the complement cascade may promote complement-mediated phagocytosis. C1q, MBL and cleavage fragments of C3/C4 can bind to several receptors expressed on macrophages (e.g. cC1qR (calreticulin), CR1, CR3, CR4) suggesting a potential clearance mechanism through this interaction (Mevorach D et al. 1998; Ogden CA et al. 2001). Apoptosis is also associated with an altered expression of complement regulators on the surface of apoptotic cells. CD46 (MCP) bound to the plasma membrane of a healthy cell protects it from complement-mediated attack by preventing deposition of C3b and C4b, and reduced expression of CD46 on dying cells may lead to enhanced opsonization (Elward K et al. 2005). Upregulation of CD55 (DAF) and CD59 on apoptotic cell surfaces may protect damaged cells against complement mediated lysis (Pedersen ED et al. 2007; Iborra A et al. 2003; Hensel F et al. 2001). In addition, fluid-phase complement regulators such as C4BP, CFH may also inhibit lysis of apoptotic cells by limiting complement activation (Trouw LA et al 2007; Braunschweig A and Jozsi M. 2011). Complement facilitates the clearance of immune complexes (IC) from the circulation (Chevalier J and Kazatchkine MD 1989; Nielsen CH et al. 1997). Erythrocytes bear clusters of complement receptor 1 (CR1 or CD35), which serves as an immune adherence receptor for C3 and/or C4 fragments deposited on IC that are shuttled to liver and spleen, where IC are transferred and processed by tissue macrophages through an Fc receptor-mediated process. Complement proteins are always present in the blood and a small percentage spontaneously activate. Inappropriate activation leads to host cell damage, so on healthy human cells any complement activation or amplification is strictly regulated by surface-bound regulators that accelerate decay of the convertases (CR1, CD55), act as a cofactor for the factor I (CFI)-mediated degradation of C3b and C4b (CR1, CD46), or prevent the formation of MAC (CD59). Soluble regulators such as C4BP, CFH and FHL1 recognize self surface pattern-like glycosaminoglycans and further impair activation. Complement components interact with other biological systems. Upon microbial infection complement acts in cooperation with Toll-like receptors (TLRs) to amplify innate host defense. Anaphylatoxin C5a binds C5a receptor (C5aR) resulting in a synergistic enhancement of the TLR and C5aR-mediated proinflammatory cytokine response to infection. This interplay is negatively modulated by co-ligation of TLR and the second C5a receptor, C5L2, suggesting the existence of complex immunomodulatory interactions (Kohl J 2006; Hajishengallis G and Lambris JD 2010). In addition to C5aR and C5L2, complement receptor 3 (CR3) facilitates TLR2 or TLR4 signaling pathways by promoting a recruitment of their sorting adaptor TIRAP (MAL) to the receptor complex (van Bruggen R et al. 2007; Kagan JC and Medzhitov R 2006). Complement may activate platelets or facilitate biochemical and morphological changes in the endothelium potentiating coagulation and contributing to homeostasis in response to injury (Oikonomopoulou K et al. 2012). The interplay of complement and coagulation also involves cleavage of C3 and C5 convertases by coagulation proteases, generating biologically active anaphylatoxins (Amara U et al. 2010). Complement is believed to link the innate response to both humoral and cell-mediated immunity (Toapanta FR and Ross TM 2006; Mongini PK et al. 1997). The majority of published data is based on experiments using mouse as a model organism. Further characterization of the influence of complement on B or T cell activation is required for the human system, since differences between murine models and the human system are not yet fully determined. Complement is also involved in regulation of mobilization and homing of hematopoietic stem/progenitor cells (HSPCs) from bone marrow to the circulation and peripheral tissue in order to accommodate blood cell replenishment (Reca R et al. 2006). Thus, the complement syst

- C5AR2 [plasma membrane] [plasma membrane]: symbol species_964798; UniProt Q9P296 C5AR2; Reactome R-HSA-964798; Reactome R-MMU-964798; Reactome R-CFA-964798; Reactome R-BTA-964798; Reactome R-SSC-964798; Reactome R-DRE-964798; Reactome R-DRE-964798-2. Derived from a Reactome EntityWithAccessionedSequence. This is a protein
- C5 inhibitors [extracellular region] [extracellular region]: symbol species_9691614; Reactome R-ALL-9691614. Derived from a Reactome CandidateSet. A list of entities, one or more of which might perform the given function
- C5b [extracellular region] [extracellular region]: symbol species_173671; Reactome R-HSA-173671; UniProt P01031 C5; Reactome R-MMU-173671; Reactome R-RNO-173671; Reactome R-CFA-173671; Reactome R-BTA-173671; Reactome R-SSC-173671; Reactome R-DRE-173671. Derived from a Reactome Complex. Here is Reactomes nested structure for this complex: (2xP01031). Reactome uses a nested structure for complexes, which cannot be fully represented in SBML Level 3 Version 1 core Linked by disulphide bond between positions 559 and 816.
- CFB(26-764) [extracellular region] [extracellular region]: symbol species_173738; UniProt P00751 CFB; Reactome R-HSA-173738; Reactome R-MMU-173738; Reactome R-CFA-173738; Reactome R-BTA-173738; Reactome R-SSC-173738; Reactome R-DRE-173738; Reactome R-XTR-173738. Derived from a Reactome EntityWithAccessionedSequence. This is a protein
- Membrane Attack Complex [plasma membrane] [plasma membrane]: symbol species_173728; Reactome R-HSA-173728; UniProt P02748 C9; UniProt P07357 C8A; UniProt P10643 C7; UniProt P13671 C6; UniProt P07358 C8B; UniProt P07360 C8G; UniProt P01031 C5. Derived from a Reactome Complex. Here is Reactomes nested structure for this complex: (12xP02748, P07357, P10643, P13671, P07358, P07360, 2xP01031). Reactome uses a nested structure for complexes, which cannot be fully represented in SBML Level 3 Version 1 core
- Host cell surface [plasma membrane] [plasma membrane]: symbol species_1006146; Reactome R-ALL-1006146; CHEBI:24505; CHEBI:28879. Derived from a Reactome Complex. Here is Reactomes nested structure for this complex: (24505, 28879). Reactome uses a nested structure for complexes, which cannot be fully represented in SBML Level 3 Version 1 core
- CFI [extracellular region] [extracellular region]: symbol species_976749; Reactome R-HSA-976749; UniProt P05156 CFI; Reactome R-MMU-976749; Reactome R-RNO-976749; Reactome R-CFA-976749; Reactome R-BTA-976749; Reactome R-SSC-976749; Reactome R-DRE-976749. Derived from a Reactome Complex. Here is Reactomes nested structure for this complex: (2xP05156). Reactome uses a nested structure for complexes, which cannot be fully represented in SBML Level 3 Version 1 core
- C3a [extracellular region] [extracellular region]: symbol species_166828; UniProt P01024 C3; Reactome R-HSA-166828; Reactome R-MMU-166828; Reactome R-RNO-166828; Reactome R-CFA-166828; Reactome R-BTA-166828; Reactome R-SSC-166828; Reactome R-DRE-166828. Derived from a Reactome EntityWithAccessionedSequence. This is a protein

Reactions
1. Activation of C1r: Antigen:IgG:C1Q:2xC1R:2xC1S [plasma membrane] [plasma membrane] => Antigen:IgG:C1Q:2x Activated C1R:2xC1S [plasma membrane] [plasma membrane]
   catalyst: Antigen:IgG:C1Q:2xC1R:2xC1S [plasma membrane] [plasma membrane]
   stimulator: C-reactive protein pentamer:phosphocholine:C1Q [extracellular region] [extracellular region]
   Reactome R-HSA-173626, GO:0004252, EC 3.4.19.1, EC 3.4.21.1, EC 3.4.21.10, EC 3.4.21.102, EC 3.4.21.20, EC 3.4.21.21, PMID 1249422, PMID 13726743
   C1 activation requires interaction with two separate Fc domains, so pentavalent IgM antibody is far more efficient at complement activation than IgG antibody (Muller-Eberhard and Kunkel 1961). Antibody binding results in a conformational change in the C1r component of the C1 complex and a proteolytic cleavage of C1r, activating it (Ziccardi and Cooper 1976). This reaction is irreversible under physiological conditions.
2. C9 binds C5b:C6:C7:C8: C5b:C6:C7:C8 [plasma membrane] [plasma membrane] + 12 C9(22-559) [extracellular region] [extracellular region] => Membrane Attack Complex [plasma membrane] [plasma membrane]
   inhibitor: CLU:C5b:C6:C7, C8, C9 [extracellular region] [extracellular region]
   Reactome R-HSA-173725, PMID 6177822, PMID 8232323
   The membrane attack complex (MAC) is the cytolytic end product of the complement cascade, composed of one C5:C6:C7:C8 complex and 12 to 15 C9 molecules (Podack et al. 1982, Biesecker et al. 1993). 12 C9 molecules are represented in this reaction. C9 peptides polymerize to form a ring-shaped transmembrane channel, which causes osmotic lysis of the target cell (Kondos et al. 2010). While formation of a pore is typically associated with necrotic cell death, there is evidence of membrane permeabilization from MACs containing one C9 molecule per C5b–8 complex (Sims et al. 1983).
3. CR2 binds C3d, C3dg, iC3b: C3d, C3dg, iC3b [plasma membrane] [plasma membrane] + CR2 [plasma membrane] [plasma membrane] => CR2:C3d,C3dg,iC3b [plasma membrane] [plasma membrane]
   Reactome R-HSA-8852874, PMID 6230668, PMID 11418645, PMID 9605124, PMID 25290199, PMID 7690834, PMID 8553069
   Complement receptor CR2 (CD21) is predominantly expressed on the surface of B-cells and follicular dendritic cells (FDCs). It binds the C3 fragments C3dg, C3d, and with lower affinity, inactive C3b (iC3b) on the antigen surface, where it forms the B cell co-receptor complex with CD19 and CD81 (Matsumoto et al. 1993). Co-ligation of receptors due to C3dg opsonisation lowers the threshold for B cell activation by 1000 to 10,000 times (Dempsey et al. 1996, Mongini et al. 1997); the C3d:CR2 complex induces an increase of B cell receptor (BCR) signaling in the presence of C3d-opsonized antigen on the B cell surface (Cherukuri et al. 2001). C3 is required for the induction and maintenance of B-cell lineage memory cells in germinal centers (GCs), where B cells encounter antigen-antibody-C3 fragme
4. Complement factor I binds to MCP, CR1:C4b, C3b: CD46, CR1:C4b:C3b complexes [plasma membrane] [plasma membrane] + CFI [extracellular region] [extracellular region] => CFI:CD46, CR1:C4b, C3b complexes [plasma membrane] [plasma membrane]
   Reactome R-HSA-977602, PMID 6214588, PMID 1386357
   Membrane cofactor protein (MCP, CD46) and Complement Receptor 1 (CR1) act as cofactors for the protease activity of complement factor I (CFI) which binds MCP or CR1 complexes with C3b or C4b, inactivating C3b/C4b.
5. C7 binds C5b:C6: C5b:C6 [extracellular region] [extracellular region] + C7 [extracellular region] [extracellular region] => C5b:C6:C7 [extracellular region] [extracellular region]
   inhibitor: CLU:C5b:C6:C7, C8, C9 [extracellular region] [extracellular region]
   Reactome R-HSA-173709, PMID 3052276
   The C5b:C6 complex binds C7. Normally the C5b:C6 complex remains bound to the C3/C5 convertase until it binds a single C7 molecule.
6. Complement factor I binds to membrane-associated Factor H:C3b: Cell surface:FH,FHR3:C3b [plasma membrane] [plasma membrane] + CFI [extracellular region] [extracellular region] => CFI:CFH,FHR3:C3b [plasma membrane] [plasma membrane]
   Reactome R-HSA-977359, PMID 3848661
   Complement factor I (CFI) binds to the membrane-associated Factor H:C3b complex.
7. Factor D cleaves C3(H2O)-bound Factor B: C3(H2O):CFB [extracellular region] [extracellular region] => CFB(26-259) [extracellular region] [extracellular region] + C3(H2O):Bb [extracellular region] [extracellular region]
   catalyst: Complement factor D [extracellular region] [extracellular region]
   Reactome R-HSA-173745, GO:0004252, EC 3.4.19.1, EC 3.4.21.1, EC 3.4.21.10, EC 3.4.21.102, EC 3.4.21.20, EC 3.4.21.21, PMID 279011, PMID 809512, PMID 82604, PMID 458145
   Factor D, a constitutively active serine protease found in trace amounts in the blood, cleaves a specific Arg-Lys bond in the Factor B component of the soluble C3(H2O):Factor B complex, yielding C3(H2O):Factor Bb and an inactive polypeptide, Factor Ba (Fearon and Austin 1975; Lesavre and Muller-Eberhard 1978; Lesavre et al. 1979; Schreiber et al. 1978).
8. CFHR dimers bind C3b: Cell surface:C3b [plasma membrane] [plasma membrane] + CFHR dimers [extracellular region] [extracellular region] => Cell surface:C3b:CFHR dimers [plasma membrane] [plasma membrane]
   Reactome R-HSA-8851436, PMID 23487775, PMID 20843825, PMID 10622723, PMID 24260121, PMID 23728178
   CFHR dimers bind C3b, acting as competitive antagonists of Factor H (CFH) binding (de Jorge et al. 2013, Tortajada et al. 2013). CFHR1, CFHR2, and CFHR5 have a dimerization motif within their amino-terminal domains that enables formation of three homodimers (CFHR1:CFHR1, CFHR2:CFHR2, CFHR5:CFHR5) and three heterodimers (CFHR1:CFHR2, CFHR1:CFHR5, and CFHR2:CFHR5). Multiple binding interactions and avidity enable these dimers to out-compete CFH at physiologically relevant concentrations. CFHR2 homodimers bind C3b while allowing C3 convertase formation, but the CFHR2 bound convertases does not cleave C3 (Eberhardt et al. 2013). CFHR3 and CFHR4 do not contain the dimerization motif seen in CFHR1, 2 and 5 but compete with factor H for binding to C3b (Hellwage et al. 1999, Fritsche et al. 2010).
9. C4b binding protein binds Protein S: C4b-binding protein [plasma membrane] [plasma membrane] + 11xCbxE-PROS1 [extracellular region] [extracellular region] => C4 binding protein:protein S [plasma membrane] [plasma membrane]
   Reactome R-HSA-981665, PMID 6454142, PMID 15096498
   The beta subunit of C4b binding protein binds and inactivates Protein S, a vitamin K dependent anticoagulation factor. This may represent part of a mechanism for fine-tuning the process of phagocytosis (Kask et al. 2004).
10. C5b:C6:C7 translocates to the plasma membrane: C5b:C6:C7 [extracellular region] [extracellular region] => C5b:C6:C7 [plasma membrane] [plasma membrane]
   inhibitor: CLU:C5b:C6:C7, C8, C9 [extracellular region] [extracellular region]
   Reactome R-HSA-173720, PMID 3052276, PMID 3518749
   C7 recruitment of C7 results in a weak association of C5b:C6:C7 with the target cell membrane, through a poorly characterized molecular mechanism (Muller -Eberhard et al. 1986). C5b and C6 remains loosely bound to C3b until C5b binds to C7 and induces it to undergo a hydrophilic-amphiphilic transition. Hydrophobic binding regions for phospholipid are thereby exposed, and the trimolecular complex is endowed with a metastable membrane binding site. Membranebound C5b-7 inflicts no harm on a cell but marks it for further assault.
11. Complement factor I binds to extracellular Factor H:C3b: CFI [extracellular region] [extracellular region] + CFH:C3b [extracellular region] [extracellular region] => CFI:CFH:C3b [extracellular region] [extracellular region]
   Reactome R-HSA-976810, PMID 6219696
   Complement factor I (CFI) binds the factor H:C3b (CFH:C3b) complex.
12. Factor I inactivates Factor H-boundC3b: CFI:CFH,FHR3:C3b [plasma membrane] [plasma membrane] => CFI:CFH,FHR3:iC3b [plasma membrane] [plasma membrane] + C3f [extracellular region] [extracellular region]
   catalyst: CFI:CFH,FHR3:C3b [plasma membrane] [plasma membrane]
   Reactome R-HSA-977371, GO:0004252, EC 3.4.19.1, EC 3.4.21.1, EC 3.4.21.10, EC 3.4.21.102, EC 3.4.21.20, EC 3.4.21.21, PMID 6219696, PMID 3848661
   Following the displacement of Bb from C3bBb, Factor I (CFI) cleaves Factor H-bound C3b producing iC3b, which remains bound to the membrane. The majority of the C3b alpha chain is retained as two fragments which are tethered to the beta chain by disulphide bonds. iC3b is proteolytically inactive and cannot contribute to the complement cascade process, though it still contributes to opsonization.
13. Conversion of C4 into C4a and C4b: 4 Complement Factor 4 [extracellular region] [extracellular region] => 3 C4b [extracellular region] [extracellular region] + 3 C4a [extracellular region] [extracellular region]
   catalyst: C4 activators [plasma membrane] [plasma membrane]
   Reactome R-HSA-166753, GO:0004252, EC 3.4.19.1, EC 3.4.21.1, EC 3.4.21.10, EC 3.4.21.102, EC 3.4.21.20, EC 3.4.21.21, PMID 15199963, PMID 12396008, PMID 14280442, PMID 7391570, PMID 9041627
   The alpha chain of C4 is cleaved, releasing an N-terminal portion of this chain as C4a. The beta and gamma chains are not cleaved and remain linked to the alpha chain by disulfide bonds (Nagasawa et al. 1976, 1980). The resulting C4b heterotrimer undergoes a gross conformational change; the internal thioester in C4b becomes exposed and able to form covalent bonds with surrounding molecules (Law and Dodds 1997). A large proportion of the bonds formed are with water, but some will attach C4b to biological surfaces (Rother et al. 1998). This irreversible reaction can be catalyzed by activated MBL, generated through the lectin pathway of complement activation (Fujita et al. 2004; Hajela et al. 2002), and by activated C1, generated through the classical pathway (Muller-Eberhard and Lepow 1965).
14. Ficolin-2 binds to molecular patterns on the target cell surface : 4 Ca2+ [extracellular region] [extracellular region] + FCN2 dodecamer:MASP1 dimer:MASP2-1 dimer [extracellular region] [extracellular region] + FCN2 ligands [plasma membrane] [plasma membrane] => FCN2 ligands:FCN2 dodecamer:MASP1 dimer:MASP2-1 dimer:4xCa2+ [plasma membrane] [plasma membrane]
   Reactome R-HSA-2855054, PMID 20032467, PMID 18596036, PMID 17215869, PMID 20375619, PMID 14707097, PMID 17938215
   Human ficolin-2 (L-ficolin, P35, FCN2) is synthesised in the liver and secreted into the bloodstream where it recognizes various capsulated bacteria and exhibits binding specificity for diverse ligands such as lipoteichoic acid, 1,3-beta-d-glucan and acetylated compounds (Lynch et al. 2004, Aoyagi et al. 2008, Ma et al. 2004, Garlatti et al. 2007, Gout et al. 2010). Ficolin-2 also binds to apoptotic HL60, U937 and Jurkat cells (Kuraya et al. 2005).
15. Factor D cleaves C3b-bound Factor B: Cell surface:C3b:CFB [plasma membrane] [plasma membrane] => CFB(26-259) [extracellular region] [extracellular region] + Cell surface:C3b:Bb [plasma membrane] [plasma membrane]
   catalyst: Complement factor D [extracellular region] [extracellular region]
   Reactome R-HSA-183122, GO:0004252, EC 3.4.19.1, EC 3.4.21.1, EC 3.4.21.10, EC 3.4.21.102, EC 3.4.21.20, EC 3.4.21.21, PMID 279011, PMID 3052276, PMID 458145
   Factor D, a constitutively active serine protease found in trace amounts in the blood, cleaves a specific Arg-Lys bond in the Factor B component of the cell surface-associated C3b:Factor B complex, yielding the alternate C3 convertase C3bBb on the surface and releasing an inactive polypeptide, Factor Ba (Lesavre and Muller-Eberhard 1978; Lesavre et al. 1979; Schreiber et al. 1978).
16. Ficolin-3 binds to molecular patterns on the target cell surface : 4 Ca2+ [extracellular region] [extracellular region] + FCN3 ligands [plasma membrane] [plasma membrane] + FCN3 oligomer:MASP1 dimer:MASP2-1 dimer [extracellular region] [extracellular region] => FCN3 ligands:FCN3 multimer:MASP1 dimer:MASP2 dimer:4xCa2+ [plasma membrane] [plasma membrane]
   Reactome R-HSA-2855077, PMID 22238349, PMID 17215869, PMID 15804047, PMID 12367778, PMID 11907111, PMID 20375619
   Ficolin-3 (H-ficolin, FCN3, Hakata antigen) consists of a collagen-like strand and three C-terminal recognition domains, which bind to carbohydrates on the target surface. Circulating FCN3 is associated with mannan-binding lectin-associated serine proteases (MASP). Upon ligand binding the FCN3:MASP complex triggers activation of the lectin pathway (Matsushita et al. 2002, Teillet et al. 2008, Zacho et al. 2012). FCN3 can specifically recognize Aerococcus viridans (Tsujimura et al. 2002, Zacho et al. 2012) and binds patterns of bacterial polysaccharides such as d-fucose and galactose (Garlatti et al. 2007). In adition to pathogenic ligands, FCN3 was reported to bind apoptotic Jurkat cells (Kuraya et al. 2005).
17. Factor I cleaves iC3b: CR1:iC3b [plasma membrane] [plasma membrane] => C3c [extracellular region] [extracellular region] + CR1 [plasma membrane] [plasma membrane] + C3dg [plasma membrane] [plasma membrane]
   catalyst: CFI [extracellular region] [extracellular region]
   Reactome R-HSA-3266557, GO:0004252, EC 3.4.19.1, EC 3.4.21.1, EC 3.4.21.10, EC 3.4.21.102, EC 3.4.21.20, EC 3.4.21.21, PMID 2971659, PMID 6607952, PMID 21788512, PMID 1708808, PMID 7175439, PMID 11466369
   Factor I (CFI) cleaves iC3b into two molecules, C3c, which is released into solution, and C3dg, which remains attached to the membrane. This cleavage requires Complement receptor type 1 (CR1), which serves a cofactor for CFI (Medof et al. 1982). iC3b and C3dg can bind CR2 (CD21) to enhance B-cell immunity (Tuveson et al.1991, Sarrias et al. 2001).
18. C1-Inh binds and inactivates C1r, C1s: Antigen:IgG:C1Q:2xActivated C1R:2xActivated C1S [plasma membrane] [plasma membrane] => Antigen:IgG:C1Q:2xActivated C1R:SERPING1:2xActivated C1S:SERPING1 [extracellular region] [extracellular region]
   Reactome R-HSA-9021306, PMID 761607, PMID 5477337, PMID 760802, PMID 110880, PMID 6314572, PMID 11532278
   The plasma protease C1 inhibitor (C1Inh, SERPING1) forms proteolytically inactive stoichiometric covalent complexes with the C1r and C1s proteases (Sim et al. 1979a). This effectively disassembles the C1 complex, releasing inactive C1r:C1Inh and C1s:C1Inh complexes (Arlaud et al. 1979, Sim et al. 1979b, Ziccardi and Cooper 1979). C1Inh also inhibits and controls certain non-antibody-induced as well as spontaneous C1 activation. Thus C1Inh plays an important role in regulating nonspecific complement activation (Ziccardi et al. 1983). C1Inh is also a major physiological inhibitor of kallikrein (Ratnoff et al. 1969), coagulation factors XIa and XIIa (Forbes et al. 1970), and the enzymatically active fragments derived from factor XIIa (factor XIIf) (Schreiber et al. 1973).
19. Complement factor I complex formation: CFI(19-335) [extracellular region] [extracellular region] + CFI(340-583) [extracellular region] [extracellular region] => CFI [extracellular region] [extracellular region]
   Reactome R-HSA-976801, PMID 301546, PMID 2956252
   Complement factor I (CFI) is a complex of one heavy and one light chain, both cleaved from the same precursor peptide. It inactivates complement subcomponents C3b, iC3b and C4b by proteolytic cleavage of the alpha chains of C4b and C3b in the presence of cofactors such as Factor H, C4b binding protein, Complement receptor 1 (CR1) or MCP (CD46).
20. CD59 inhibits MAC formation: C5b:C6:C7:C8 [plasma membrane] [plasma membrane] + CD59 [plasma membrane] [plasma membrane] + C9(22-559) [extracellular region] [extracellular region] => CD59:C5b-C9 [plasma membrane] [plasma membrane]
   Reactome R-HSA-2530445, PMID 9038722, PMID 17505110, PMID 7691959, PMID 16079145, PMID 16999828
   CD59, the major inhibitor of the complement membrane attack complex, is an 18–20 kDa glycoprotein, linked to the membrane via a glycosylphosphatidylinositol (GPI)-anchor. It interacts with complement components C8 and C9 during assembly of the membrane attack complex (MAC) and inhibits C9 polymerization, thus preventing the formation of MAC [Lehto T and Meri S. 1993;Rollins SA et al 1991]
21. C1-Inh binds Antigen: antibody: C1 complex activated C1r, C1s: Antigen:IgG:C1Q:2x Activated C1R:2x Activated C1S [plasma membrane] [plasma membrane] + 4 SERPING1 [extracellular region] [extracellular region] => Antigen:IgG:C1Q:2xActivated C1R:2xActivated C1S [plasma membrane] [plasma membrane]
   Reactome R-HSA-8852266, PMID 761607, PMID 5477337, PMID 760802, PMID 110880, PMID 6314572, PMID 11532278
   The plasma protease C1 inhibitor (C1Inh, SERPING1) can bind the activated C1r and C1s proteases in the activated C1 complex, rendering them proteolytically inactive (Sim et al. 1979a) and leading to the disassembly of the C1 complex, releasing inactive C1r:C1Inh and C1s:C1Inh complexes (Arlaud et al. 1979, Sim et al. 1979b, Ziccardi and Cooper 1979). C1Inh also inhibits and controls certain non-antibody-induced as well as spontaneous C1 activation. Thus C1Inh plays an important role in regulating nonspecific complement activation (Ziccardi et al. 1983). C1Inh is also a major physiological inhibitor of kallikrein (Ratnoff et al. 1969), coagulation factors XIa and XIIa (Forbes et al. 1970), and the enzymatically active fragments derived from factor XIIa (factor XIIf) (Schreiber et al. 1973).